# (2S)-2-{[1-(R)-Carboxyethyl]amino}pentanoate
KEGG compound C06326

Properties
  Formula: C8H15NO4
  Exact mass: 189.1001
  Mol weight: 189.21

Reactions
  (2S)-2-{[1-(R)-Carboxyethyl]amino}pentanoate + NAD+ + H2O <=> L-Norvaline + Pyruvate + NADH + H+ (R03732, EC 1.5.1.28)

Cross-references
  PubChem: 8562
  ChEBI: 15602 49259
  J-GLOBAL: J740.364J
